Pathway figure: The role of vitamin D in allergic rhinitis
Paper: The role of vitamin D in allergic rhinitis. Hui-Qin Tian, et al. Asia Pac Allergy. 2017 Apr;7(2):65-73. PMC5410413, F1
Candidate Homo sapiens genes, from OCR of the figure and alias matching: VDR, GC, PTH

Caption: . Physiology and metabolism of vitamin D. Upon exposure to ultraviolet B radiation (UVB, wavelengths of 290–315 nm), 7-dehydrocholesterol (7-DHC) transforms into vitamin D3, which enters the circulation and binds vitamin D-binding protein (VDBP). In the classic vitamin D3 pathway, vitamin D3 then undergoes hydroxylation in the 25-position by vitamin D-25-hydroxylase (25-OHase) in the liver to form 25(OH)D3 and in the 1-position by 25-hydroxyvitamin D-1-alpha-hydroxylase (1α-OHase) in the kidney (functioning as an endocrine gland) to form 1,25(OH)2D3. In the nonclassic vitamin D3 pathway, other cells that also possess the 1α-OHase protein produce 1,25(OH)2D3. 1,25(OH)2D3 enters target cells from the circulation and binds to vitamin D receptor (VDR) in the cytoplasm. After binding, they enter the nucleus and heterodimerize with the retinoid X receptor (RXR). The 1,25(OH)2D3-RXR-VDR complex then binds to vitamin D response elements located on the DNA and initiates biological responses through regulation of gene transcription and activation of a variety of signal transduction pathways. PTH, parathyroid hormone.
